EC 3.2.1.21: beta-glucosidase (BRENDA) (part 4 of 32)
Reaction: Hydrolysis of terminal, non-reducing beta-D-glucosyl residues with release of beta-D-glucose
kcat in Thermoascus aurantiacus: 136.4 s-1 for sophorose (60°C, pH 4.5) [Parry 2001]; 140.7 s-1 for gentiobiose (60°C, pH 4.5) [Parry 2001]; 234.8 s-1 for n-octyl-beta-D-glucopyranoside (60°C, pH 4.5) [Parry 2001]; 235.2 s-1 for o-nitrophenyl-beta-D-glucopyranoside (60°C, pH 4.5) [Parry 2001]; 242.2 s-1 for p-nitrophenyl-beta-D-glucopyranoside (60°C, pH 4.5) [Parry 2001]; 284.2 s-1 for cellobiose (60°C, pH 4.5) [Parry 2001]; 284.2 s-1 for beta,beta-trehalose (60°C, pH 4.5) [Parry 2001]; 136 s-1 for sophorose (pH 5, 50°C) [Beeumen 2001]; 141 s-1 for gentiobiose (pH 5, 50°C) [Beeumen 2001]; 235 s-1 for 2-Nitrophenyl beta-D-glucoside (pH 5, 50°C) [Beeumen 2001]; 235 s-1 for n-octyl beta-D-glucoside (pH 5, 50°C) [Beeumen 2001]; 242 s-1 for 4-nitrophenyl beta-D-glucoside (pH 5, 50°C) [Beeumen 2001]; 284 s-1 for cellobiose (pH 5, 50°C) [Beeumen 2001]; 284 s-1 for beta-beta-trehalose (pH 5, 50°C) [Beeumen 2001]; 63.3 s-1 for daidzin (free enzyme, at pH 5.0 and 37°C) [Hu 2018]; 63.9 s-1 for glycitin (free enzyme, at pH 5.0 and 37°C) [Hu 2018]; 72.9 s-1 for genistin (free enzyme, at pH 5.0 and 37°C) [Hu 2018]; 79.8 s-1 for daidzin (immobilized enzyme, at pH 5.0 and 37°C) [Hu 2018]; 83.5 s-1 for 4-nitrophenyl beta-D-glucoside (free enzyme, at pH 5.0 and 37°C) [Hu 2018]; 95.8 s-1 for glycitin (immobilized enzyme, at pH 5.0 and 37°C) [Hu 2018]; 116.6 s-1 for 4-nitrophenyl beta-D-glucoside (immobilized enzyme, at pH 5.0 and 37°C) [Hu 2018]; 171.2 s-1 for genistin (immobilized enzyme, at pH 5.0 and 37°C) [Hu 2018]
kcat/KM in Thermoascus aurantiacus: 102 mM-1 s-1 for sophorose (pH 5, 50°C) [Beeumen 2001]; 446 mM-1 s-1 for cellobiose (pH 5, 50°C) [Beeumen 2001]; 655 mM-1 s-1 for beta-beta-trehalose (pH 5, 50°C) [Beeumen 2001]; 684 mM-1 s-1 for gentiobiose (pH 5, 50°C) [Beeumen 2001]; 864 mM-1 s-1 for n-octyl beta-D-glucoside (pH 5, 50°C) [Beeumen 2001]; 940 mM-1 s-1 for 2-Nitrophenyl beta-D-glucoside (pH 5, 50°C) [Beeumen 2001]; 2130 mM-1 s-1 for 4-nitrophenyl beta-D-glucoside (pH 5, 50°C) [Beeumen 2001]; 56.9 mM-1 s-1 for daidzin (free enzyme, at pH 5.0 and 37°C) [Hu 2018]; 87.5 mM-1 s-1 for 4-nitrophenyl beta-D-glucoside (free enzyme, at pH 5.0 and 37°C) [Hu 2018]; 95.9 mM-1 s-1 for glycitin (free enzyme, at pH 5.0 and 37°C) [Hu 2018]; 141.5 mM-1 s-1 for genistin (free enzyme, at pH 5.0 and 37°C) [Hu 2018]; 142.5 mM-1 s-1 for glycitin (immobilized enzyme, at pH 5.0 and 37°C) [Hu 2018]; 369.2 mM-1 s-1 for daidzin (immobilized enzyme, at pH 5.0 and 37°C) [Hu 2018]; 420.4 mM-1 s-1 for genistin (immobilized enzyme, at pH 5.0 and 37°C) [Hu 2018]; 566.3 mM-1 s-1 for 4-nitrophenyl beta-D-glucoside (immobilized enzyme, at pH 5.0 and 37°C) [Hu 2018]
Specific activity in Thermoascus aurantiacus: 190000 µmol/min/mg (at pH 4.5 and 60°C) [Parry 2001]; 458.9 µmol/min/mg [De Palma-Fernandez 2002]; 771 µmol/min/mg [De Palma-Fernandez 2002]
Localisation in Thermoascus aurantiacus: extracellular [Shepherd 1988, Hong 2007b]
Source tissue in Thermoascus aurantiacus: cell culture [Shepherd 1988]; cultivation in corn-cob by solid state fermentation [Leite 2007]
Post-translational modification in Thermoascus aurantiacus: glycoprotein (33% carbohydrate content, w/w) [Shepherd 1988]; glycoprotein (the enzyme contains nine potential N-glycosylation sites at Asn67, Asn75, Asn259, Asn330, Asn362, Asn423, Asn476, Asn644, and Asn661, removing the sugar chains of recombinant BGLII with Endo-H does not affect its properties including thermo-stability, optimal temperature, optimal pH, pH stability, and activation by organic solvents) [Hong 2006]; glycoprotein (contains 33% carbohydrate) [Tong 1980]; glycoprotein [Hu 2018]
Subunits in Thermoascus aurantiacus: monomer (1 * 85000, SDS-PAGE) [Shepherd 1988]; trimer (3 * 120000, SDS-PAGE) [Parry 2001, Beeumen 2001]; x * 175000, SDS-PAGE [De Palma-Fernandez 2002]; x * 157000, SDS-PAGE [De Palma-Fernandez 2002]; monomer (1 * 120000, His-tagged recombinant enzyme, SDS-PAGE) [Hong 2006]; monomer (1 * 89000, SDS-PAGE) [Tong 1980]; x * 140000, SDS-PAGE [Hu 2018]
Molecular weight in Thermoascus aurantiacus: 85000 Da (gel filtration, SDS-PAGE) [Shepherd 1988]; 120000 Da (3 * 120000, SDS-PAGE) [Parry 2001]; 350000 Da (gel filtration) [Parry 2001, Beeumen 2001]; 157000 Da (x * 157000, SDS-PAGE) [De Palma-Fernandez 2002]; 175000 Da (x * 175000, SDS-PAGE) [De Palma-Fernandez 2002]; 120000 Da (His-tagged recombinant enzyme, native PAGE) [Hong 2006]; 87000 Da (gel filtration) [Tong 1980]; 89000 Da (1 * 89000, SDS-PAGE) [Tong 1980]
pH optimum in Thermoascus aurantiacus: 4.5-5 [Shepherd 1988]; 4.5 [Parry 2001, De Palma-Fernandez 2002, Leite 2007, Beeumen 2001]; 4 [De Palma-Fernandez 2002]; 5 [Hong 2006, Tong 1980, Hong 2007b, Hu 2018]
pH range in Thermoascus aurantiacus: 2.8-6.8 (approx. 30% of maximal activity at pH 3.5 and pH 6.8, respectively) [Parry 2001]; 3-7 (approx. 65% of maximal activity at pH 3.0, approx. 10% of maximal activity at pH 6.0) [De Palma-Fernandez 2002]; 3-7 (approx. 80% of maximal activity at pH 3.0, approx. 18% of maximal activity at pH 6.0) [De Palma-Fernandez 2002]; 3-9 [Hong 2006]; 4-6 (4.0: about 50% of maximal activity, pH 6.0: about 35% of maximal activity) [Tong 1980]; 3.8-5 [Beeumen 2001]; 3-9 (more than 50% activity between pH 3.0 and 9.0) [Hu 2018]
Temperature optimum in Thermoascus aurantiacus: 70 °C [Shepherd 1988, Tong 1980, Hong 2007b]; 80 °C [Parry 2001, De Palma-Fernandez 2002, Beeumen 2001]; 75 °C [De Palma-Fernandez 2002, Leite 2007]; 50 °C [Hong 2006]; 70 °C (free enzyme) [Hu 2018]; 75 °C (immobilized enzyme) [Hu 2018]
Temperature range in Thermoascus aurantiacus: 40-90 °C (70% of maximal activity at 90°C, low activity below 60°C) [Parry 2001]; 50-90 °C (approx. 25% of maximal activity at 50°C, approx. 40% of maximal activity at 90°C) [De Palma-Fernandez 2002]; 50-90 °C (approx. 30% of maximal activity at 50°C, approx. 20% of maximal activity at 90°C) [De Palma-Fernandez 2002]; 30-55 °C [Hong 2006]; 50-80 °C (50°C: about 40% of maximal activity, 80°C: about 60% of maximal activity) [Tong 1980]; 90 °C (70% of maximum activity) [Beeumen 2001]
pH stability in Thermoascus aurantiacus: 6-8 (stable within) [Shepherd 1988]; 4-9 (no loss of activity) [De Palma-Fernandez 2002]; 5.5-8.5 (no loss of activity) [De Palma-Fernandez 2002]; 3-8 (purified His-tagged recombinant enzyme, quite stable) [Hong 2006]; 4.5-6.5 (purified enzyme, stable) [Leite 2007]; 3-8 [Hong 2007b]; 5.2 (stable for 48 h) [Beeumen 2001]; 3-9 (the enzyme is stable for 24 h at pH 3.0 to 9.0) [Hu 2018]
Thermal stability in Thermoascus aurantiacus: 70 °C (totally stable up to, retaining 70% of its activity after 1 h incubation at 75°C) [Shepherd 1988]; 50 °C (no loss of activity after 48 h at pH 6.8) [Parry 2001]; 70 °C (no loss of activity after 30 min at pH 5.2) [Parry 2001]; 80 °C (90% loss of activity after 30 min at pH 5.2) [Parry 2001]; 70 °C (25% loss of activity after 1 h) [De Palma-Fernandez 2002]; 70 °C (18% loss of activity after 1 h) [De Palma-Fernandez 2002]; 50 °C (purified His-tagged recombinant enzyme, stable up to) [Hong 2006]; 60 °C (purified His-tagged recombinant enzyme, rapid loss of activity) [Hong 2006]; thermoinactivation followed first-order kinetics, overview [Leite 2007]; 70 °C (1 h, purified enzyme, 98% remaining activity) [Leite 2007]; 80 °C (purified enzyme, half-life is 30 min) [Leite 2007]; 70 °C (1 h, stable) [Tong 1980]; 75 °C (1 h, about 30% loss of activity) [Tong 1980]; 80 °C (1 h, complete loss of activity) [Tong 1980]; 60 °C (1 h, 70% residual activity) [Hong 2007b]; 70 °C (stable for 48 h) [Beeumen 2001]; 40-85 °C (after 40 h at 40°C, 50°C, 60°C and 70°C, the enzyme shows about 90%, 25%, 25% and less than 5% activity, respectively. The half-lifes of the free enzyme are 2, 8, and 12 h at 70°C, 60°C, and 50°C. When the temperature increases to 85°C, the enzyme loses its activity in 30 min) [Hu 2018]
Storage in Thermoascus aurantiacus: -20°C, 1 year [Shepherd 1988]; -20°C, stable for at least a year [Tong 1980]
Organic solvents in Thermoascus aurantiacus: Ethanol (activation below 50%, inhibitory above) [Beeumen 2001]; isopropanol (activation below 50%, inhibitory above) [Beeumen 2001]; Methanol (activation below 50%, inhibitory above) [Beeumen 2001]; Ethanol (the immobilized enzyme shows about 200% activity at 15% (v/v)) [Hu 2018]; Methanol (the immobilized enzyme shows about 175% activity at 15% (v/v)) [Hu 2018]; the immobilized enzyme is not influenced by acetonitrile [Hu 2018]
Cloning in Thermoascus aurantiacus: gene bgl2, DNA and amino acid sequence determination and anaylsis, expression of a His-tagged cDNA fragment excluding the potential signal sequence in Pichia pastoris strain KM71H [Hong 2006]; expression in Pichia pastoris [Hong 2007b]; expressed in Pichia pastoris strain KM71H [Hu 2018]
Purification in Thermoascus aurantiacus: to homogeneity, chromatography steps [Shepherd 1988]; DEAE-Sepharose, Ultrogel AcA 44, Mono P [Parry 2001]; ethanol precipitation, Sephadex G-100, Q-Sepharose [De Palma-Fernandez 2002]; recombinant His-tagged enzyme lacking the potential signal sequence from Pichia pastoris strain KM71H by ammonium sulfate fractionation, gel filtration, and anion exchange chromatography [Hong 2006]; native enzyme 35.5fold to homogeneity by ammonium sulfate fractionation, dialysis, anion exchange chromatography, gel filtration, and ultrafiltration [Leite 2007]
Names used in Thermoascus aurantiacus: Gl-2 [De Palma-Fernandez 2002]; Gl-3 [De Palma-Fernandez 2002]; BglII [Hong 2006]; the enzyme belongs to the glycosyl hydrolase family 1 [Hong 2006]; cellobiase [Leite 2007]; BGL1 [Hong 2007b, Hu 2018]

Protein in Humicola insolens: studied in [Hayashida 1988, Yoshioka 1980b, Sorensen 2013, Singhania 2013, Maheshwari 2000]; from feces of Lama glama at the Ribeirao Preto Municipal Zoo (SP, Brazil) [Meleiro 2014]; A0A191KCR0, A0A191KCR1, A0A191KCR2 [Xia 2016]; A0A076JRL8 [Souza 2014]
Natural substrates and products in Humicola insolens: 4-O-beta-D-glucopyranosyl-D-glucose + H2O -> beta-D-glucose + D-glucose (cellobiose) [Hayashida 1988, Yoshioka 1980b]; cellulose + H2O -> ? [Singhania 2013]; cellobiose + H2O -> 2 beta-D-glucose [Meleiro 2014]
Substrates and products in Humicola insolens: (2-hydroxymethylphenyl)-beta-D-glucopyranoside + H2O -> 2-hydroxymethylphenol + beta-D-glucose (salicin) [Hayashida 1988, Yoshioka 1980b]; 4-nitrophenyl beta-D-glucopyranoside + H2O -> 4-nitrophenol + D-glucopyranose [Hayashida 1988, Yoshioka 1980b, Sorensen 2013, Xia 2016]; cellobiose + H2O -> 2 beta-D-glucose [Sorensen 2013]; 4-nitrophenyl beta-D-glucopyranoside + H2O -> 4-nitrophenol + beta-D-glucose [Meleiro 2014]; 4-nitrophenyl beta-D-xyloside + H2O -> 4-nitrophenol + D-xylose [Meleiro 2014]; no activity with 4-nitrophenyl-beta-D-galactopyranoside, 4-nitrophenyl-beta-D-furanoside, lactose, maltose, trehalose, and sucrose, and poor activity with carboxymethyl cellulose, and Avicel, substrate specificity, overview [Meleiro 2014]; salicin + H2O -> ? [Meleiro 2014]; cellobiose + H2O -> 2 D-glucose [Maheshwari 2000, Xia 2016, Souza 2014]; 4-nitrophenyl alpha-L-arabinofuranoside + H2O -> 4-nitrophenol + alpha-L-arabinofuranose [Xia 2016]; 4-nitrophenyl beta-D-cellobioside + H2O -> 4-nitrophenol + cellobiose [Xia 2016]; 4-nitrophenyl beta-D-galactoside + H2O -> 4-nitrophenol + beta-D-galactose [Xia 2016]; 4-nitrophenyl beta-D-xylopyranoside + H2O -> 4-nitrophenol + beta-D-xylopyranose [Xia 2016]; daidzin + H2O -> beta-D-glucose + daidzein [Xia 2016]; genistin + H2O -> beta-D-glucose + genistein [Xia 2016]; gentiobiose + H2O -> D-glucose [Xia 2016]; glycitin + H2O -> beta-D-glucose + glycitein [Xia 2016]; sophorose + H2O -> 2 D-glucose [Xia 2016]; 4-nitrophenyl beta-D-galactopyranoside + H2O -> 4-nitrophenyl + D-galactose [Souza 2014]; 4-nitrophenyl beta-D-glucopyranoside + H2O -> 4-nitrophenol + D-glucose [Souza 2014]; 4-nitrophenyl beta-D-xylopyranoside + H2O -> 4-nitrophenol + D-xylose [Souza 2014]; lactose + H2O -> D-glucose + D-galactose [Souza 2014]; broad substrate specificity, specific for substrates having beta-glycosidic linkages, with strong preference for glucose, followed by galactose, at the non-reducing end. No activity with sucrose, maltose and trehalose, carboxymethyl cellulose and avicel [Souza 2014]; salicin + H2O -> D-glucose + salicyl alcohol [Souza 2014]
Metals and ions in Humicola insolens: no effect on enzyme activity by Ca2+, Sr2+, Co2+, Zn2+, Ni2+, Mg2+, and Mn2+ at up to 5 mM and by Fe2+ and Cr3+ at 1 mM, no metalloenzyme [Meleiro 2014]; Mg2+ (5 mM, 1.1fold activiation) [Xia 2016]; Mn2+ (5 mM, 1.2fold activiation) [Xia 2016]; Mn2+ (5 mM, 1.3fold activiation) [Xia 2016]; no remarkable activation or inhibition by 5 mM Mg2+, 5 mM Zn2+, 5 mM Ca2+, 5 mM Cu2+, 5 mM Co2+, 5 mM Cr2+, 5 mM Ni2+, 5 mM Pb2+, 5 mM EDTA, 5 mM 2-mercaptoethanol [Xia 2016]; Zn2+ (5 mM, 1.1fold activiation) [Xia 2016]
Activators (+) in Humicola insolens: D-glucose (1.8fold stimulation at 50 mM) [Souza 2014]; D-xylose (1.9fold stimulation at 50 mM) [Souza 2014]
Inhibitors (-) in Humicola insolens: Cu2+ (55% of original activity inhibitited) [Hayashida 1988, Yoshioka 1980b]; NaCl (low activity even at low concentrations) [Yoshioka 1980b]; Sr2+ (slight inhibition at 10 mM) [Yoshioka 1980b]; Ag+ (complete inhibition at 1 mM) [Meleiro 2014]; Cu2+ (52% inhibition at 1 mM, 89% at 5 mM) [Meleiro 2014]; D-glucose (competitive inhibition) [Meleiro 2014]; D-mannose (competitive inhibition) [Meleiro 2014]; D-xylose (competitive inhibition) [Meleiro 2014]; Hg2+ (33% inhibition at 1 mM, 48% at 5 mM) [Meleiro 2014]; no inhibition by EDTA and insensitive to fructose, ribose, galactose, and L-arabinose up to 50 mM [Meleiro 2014]; Pb2+ (45% inhibition at 1 mM, 61% at 5 mM) [Meleiro 2014]; 2-mercaptoethanol (5 mM, 22% inhibition) [Xia 2016]; Ag+ (5 mM, 72% inhibition; 5 mM, 76% inhibition; 5 mM, 89% inhibition) [Xia 2016]; Co2+ (5 mM, 10% inhibition) [Xia 2016]; Cr3+ (5 mM, 30% inhibition) [Xia 2016]; Cu2+ (5 mM, 6% inhibition) [Xia 2016]; D-glucose [Xia 2016]; EDTA (5 mM, 9% inhibition) [Xia 2016]; Fe3+ (5 mM, 5% inhibition; 5 mM, 6% inhibition; 5 mM, 7% inhibition) [Xia 2016]; Mg2+ (5 mM, 23% loss of activity) [Xia 2016]; Ni2+ (5 mM, 10% inhibition) [Xia 2016]; Pb2+ (5 mM, 14% inhibition) [Xia 2016]; SDS (5 mM, 55% inhibition; 5 mM, 62% inhibition; 5 mM, 95% inhibition) [Xia 2016]; Zn2+ (5 mM, 10% loss of activity) [Xia 2016]; L-arabinose (50 mM, 83% residual activity) [Souza 2014]; lactose (50 mM, 85% residual activity) [Souza 2014]; maltose (50 mM, 89% residual activity) [Souza 2014]
Ki in Humicola insolens: 3.27 mM for D-glucose (pH 5.0, 50°C) [Meleiro 2014]; 23.7 mM for D-mannose (pH 5.0, 50°C) [Meleiro 2014]; 42.7 mM for D-xylose (pH 5.0, 50°C) [Meleiro 2014]; 2-5 mM for D-glucose (pH 5.5, 60°C, with 4-nitrophenyl beta-D-glucopyranoside as substrate, wild-type enzyme) [Xia 2016]; 37.1 mM for D-glucose (pH 5.5, 55°C, with 4-nitrophenyl beta-D-glucopyranoside as substrate) [Xia 2016]; 55.2 mM for D-glucose (pH 6.0, 50°C, with 4-nitrophenyl beta-D-glucopyranoside as substrat, wild-type enzyme) [Xia 2016]
KM in Humicola insolens: 0.53 mM for 4-nitrophenyl-beta-D-glucopyranoside [Yoshioka 1980b]; 0.86 mM for Salicin [Yoshioka 1980b]; 1.52 mM for cellobiose [Yoshioka 1980b]; 0.16 mM for 4-nitrophenyl beta-D-glucopyranoside (pH and temperature not specified in the publication) [Sorensen 2013]; 0.51 mM for cellobiose (pH and temperature not specified in the publication) [Sorensen 2013]; 0.081 mM for 4-nitrophenyl-beta-D-glucopyranoside (pH 5.0, 50°C) [Meleiro 2014]; 0.081 mM for 4-nitrophenyl-beta-D-xyloside (pH 5.0, 50°C) [Meleiro 2014]; 0.24 mM for cellobiose (pH 5.0, 50°C) [Meleiro 2014]; 0.65 mM for Salicin (pH 5.0, 50°C) [Meleiro 2014]; 0.2 mM for 4-nitrophenyl beta-D-glucopyranoside (pH 5.5, 60°C) [Xia 2016]; 0.9 mM for 4-nitrophenyl beta-D-glucopyranoside (pH 5.5, 60°C, wild-type enzyme) [Xia 2016]; 1.51 mM for 4-nitrophenyl beta-D-glucopyranoside (pH 6.0, 50°C, wild-type enzyme) [Xia 2016]; 1.99 mM for 4-nitrophenyl beta-D-glucopyranoside (pH 6.0, 50°C, mutant enzyme I48W) [Xia 2016]; 2.37 mM for 4-nitrophenyl beta-D-glucopyranoside (pH 6.0, 50°C, mutant enzyme T484Y) [Xia 2016]; 2.42 mM for 4-nitrophenyl beta-D-glucopyranoside (pH 6.0, 50°C, mutant enzyme I278F) [Xia 2016]; 2.45 mM for 4-nitrophenyl beta-D-glucopyranoside (pH 5.5, 60°C, mutant enzyme Y509T) [Xia 2016]; 2.48 mM for 4-nitrophenyl beta-D-glucopyranoside (pH 6.0, 50°C, mutant enzyme I48W/I278F/T484Y) [Xia 2016]; 6.63 mM for cellobiose (pH 5.5, 55°C) [Xia 2016]; 8.44 mM for cellobiose (pH 5.5, 60°C, wild-type enzyme) [Xia 2016]; 0.2 mM for 4-nitrophenyl beta-D-glucopyranoside (presence of D-glucose, pH 6.0, 50°C) [Souza 2014]; 0.38 mM for cellobiose (presence of D-glucose, pH 6.0, 50°C) [Souza 2014]
kcat in Humicola insolens: 10.2 s-1 for 4-nitrophenyl-beta-D-xyloside (pH 5.0, 50°C) [Meleiro 2014]; 343.5 s-1 for 4-nitrophenyl-beta-D-glucopyranoside (pH 5.0, 50°C) [Meleiro 2014]; 404.8 s-1 for Salicin (pH 5.0, 50°C) [Meleiro 2014]; 3132 s-1 for cellobiose (pH 5.0, 50°C) [Meleiro 2014]; 3.21 s-1 for 4-nitrophenyl beta-D-glucopyranoside (pH 6.0, 50°C, mutant enzyme I48W) [Xia 2016]; 4.24 s-1 for 4-nitrophenyl beta-D-glucopyranoside (pH 6.0, 50°C, mutant enzyme I48W/I278F/T484Y) [Xia 2016]; 9.61 s-1 for 4-nitrophenyl beta-D-glucopyranoside (pH 6.0, 50°C, mutant enzyme I278F) [Xia 2016]; 15.05 s-1 for 4-nitrophenyl beta-D-glucopyranoside (pH 6.0, 50°C, mutant enzyme T484Y) [Xia 2016]; 40.42 s-1 for 4-nitrophenyl beta-D-glucopyranoside (pH 6.0, 50°C, wild-type enzyme) [Xia 2016]; 68.16 s-1 for 4-nitrophenyl beta-D-glucopyranoside (pH 5.5, 60°C, mutant enzyme Y509T) [Xia 2016]; 73.08 s-1 for 4-nitrophenyl beta-D-glucopyranoside (pH 5.5, 60°C, wild-type enzyme) [Xia 2016]; 33.9 s-1 for 4-nitrophenyl beta-D-glucopyranoside (presence of D-glucose, pH 6.0, 50°C) [Souza 2014]; 172.1 s-1 for cellobiose (presence of D-glucose, pH 6.0, 50°C) [Souza 2014]
kcat/KM in Humicola insolens: 1.16 mM-1 s-1 for 4-nitrophenyl-beta-D-xyloside (pH 5.0, 50°C) [Meleiro 2014]; 622.7 mM-1 s-1 for Salicin (pH 5.0, 50°C) [Meleiro 2014]; 1305 mM-1 s-1 for cellobiose (pH 5.0, 50°C) [Meleiro 2014]; 4241 mM-1 s-1 for 4-nitrophenyl-beta-D-glucopyranoside (pH 5.0, 50°C) [Meleiro 2014]; 1.61 mM-1 s-1 for 4-nitrophenyl beta-D-glucopyranoside (pH 6.0, 50°C, mutant enzyme I48W) [Xia 2016]; 1.71 mM-1 s-1 for 4-nitrophenyl beta-D-glucopyranoside (pH 6.0, 50°C, mutant enzyme I48W/I278F/T484Y) [Xia 2016]; 3.98 mM-1 s-1 for 4-nitrophenyl beta-D-glucopyranoside (pH 6.0, 50°C, mutant enzyme I278F) [Xia 2016]; 6.36 mM-1 s-1 for 4-nitrophenyl beta-D-glucopyranoside (pH 6.0, 50°C, mutant enzyme T484Y) [Xia 2016]; 11.1 mM-1 s-1 for cellobiose (pH 5.5, 60°C, wild-type enzyme) [Xia 2016]; 23 mM-1 s-1 for cellobiose (pH 5.5, 55°C) [Xia 2016]; 26.77 mM-1 s-1 for 4-nitrophenyl beta-D-glucopyranoside (pH 6.0, 50°C, wild-type enzyme) [Xia 2016]; 27.82 mM-1 s-1 for 4-nitrophenyl beta-D-glucopyranoside (pH 5.5, 60°C, mutant enzyme Y509T) [Xia 2016]; 81.6 mM-1 s-1 for 4-nitrophenyl beta-D-glucopyranoside (pH 5.5, 60°C, wild-type enzyme) [Xia 2016]; 1557 mM-1 s-1 for 4-nitrophenyl beta-D-glucopyranoside (pH 5.5, 60°C) [Xia 2016]; 169 mM-1 s-1 for 4-nitrophenyl beta-D-glucopyranoside (presence of D-glucose, pH 6.0, 50°C) [Souza 2014]; 453 mM-1 s-1 for cellobiose (presence of D-glucose, pH 6.0, 50°C) [Souza 2014]
Specific activity in Humicola insolens: 266.9 µmol/min/mg [Hayashida 1988]; 0.05 µmol/min/mg [Yoshioka 1980b]; 45.6 µmol/min/mg (purified enzyme, pH 5.0, 50°C, substrate cellobiose) [Meleiro 2014]; 46.2 µmol/min/mg (purified enzyme, pH 5.0, 50°C, substrate 4-nitrophenyl-beta-D-glucopyranoside) [Meleiro 2014]; 0.95 µmol/min/mg (substrate: 4-nitrophenyl beta-D-glucopyranoside, pH 6.0, 50°C, mutant enzyme I48W) [Xia 2016]; 1 µmol/min/mg (substrate: 4-nitrophenyl beta-D-glucopyranoside, pH 6.0, 50°C, mutant enzyme I48W/I278F/T484Y) [Xia 2016]; 2.68 µmol/min/mg (substrate: 4-nitrophenyl beta-D-glucopyranoside, pH 6.0, 50°C, mutant enzyme I278F) [Xia 2016]; 3.36 µmol/min/mg (substrate: sophorose, pH 6.0, 50°C, mutant enzyme I48W/I278F/T484Y) [Xia 2016]; 3.59 µmol/min/mg (substrate: sophorose, pH 6.0, 50°C, mutant enzyme I278F) [Xia 2016]; 3.7 µmol/min/mg (substrate: sophorose, pH 6.0, 50°C, mutant enzyme I48W) [Xia 2016]; 4.46 µmol/min/mg (substrate: 4-nitrophenyl beta-D-glucopyranoside, pH 6.0, 50°C, mutant enzyme T484Y) [Xia 2016]; 5.64 µmol/min/mg (substrate: sophorose, pH 6.0, 50°C, mutant enzyme T484Y) [Xia 2016]; 22.3 µmol/min/mg (substrate: 4-nitrophenyl beta-D-glucopyranoside, pH 5.5, 60°C, mutant enzyme Y509T) [Xia 2016]; 31.6 µmol/min/mg (substrate: 4-nitrophenyl beta-D-glucopyranoside, pH 6.0, 50°C, wild-type enzyme) [Xia 2016]; 36.3 µmol/min/mg (substrate: substrate: cellobiose, pH 5.5, 60°C, wild-type enzyme) [Xia 2016]; 56.4 µmol/min/mg (substrate: cellobiose, pH 5.5, 55°C) [Xia 2016]; 57.5 µmol/min/mg (substrate: 4-nitrophenyl beta-D-glucopyranoside, pH 5.5, 60°C, wild-type enzyme) [Xia 2016]; 62.6 µmol/min/mg (substrate: daidzin, pH 6.0, 50°C) [Xia 2016]; 89 µmol/min/mg (substrate: daidzin, pH 5.5, 55°C) [Xia 2016]; 94.6 µmol/min/mg (substrate: sophorose, pH 5.5, 60°C, wild-type enzyme) [Xia 2016]; 103.4 µmol/min/mg (substrate: gentiobiose, pH 5.5, 60°C, wild-type enzyme) [Xia 2016]; 113.9 µmol/min/mg (substrate: sophorose, pH 5.5, 55°C) [Xia 2016]; 158.8 µmol/min/mg (substrate: 4-nitrophenyl beta-D-glucopyranoside, pH 5.5, 60°C) [Xia 2016]; 1.4 µmol/min/mg (substrate 4-nitrophenyl beta-D-xylopyranoside, presence of D-glucose, pH 6.0, 50°C) [Souza 2014]; 10.6 µmol/min/mg (substrate salicin, presence of D-glucose, pH 6.0, 50°C) [Souza 2014]; 16.8 µmol/min/mg (substrate lactose, presence of D-glucose, pH 6.0, 50°C) [Souza 2014]; 19.9 µmol/min/mg (substrate 4-nitrophenyl beta-D-galactopyranoside, presence of D-glucose, pH 6.0, 50°C) [Souza 2014]; 36.4 µmol/min/mg (substrate 4-nitrophenyl beta-D-glucopyranoside, presence of D-glucose, pH 6.0, 50°C) [Souza 2014]
Specific activity in Humicola insolens: 183.4 µmol/min/mg (substrate cellobiose, presence of D-glucose, pH 6.0, 50°C) [Souza 2014]
Function in Humicola insolens: synergism of the purified enzyme BglHi2 and Trichderma reesei cellulase in the hydrolysis reaction, overview [Meleiro 2014]
Localisation in Humicola insolens: extracellular [Hayashida 1988, Yoshioka 1980b]
Source tissue in Humicola insolens: cell culture [Hayashida 1988]; cell culture (maximal enzyme synthesis, if cells grown in wheat bran medium) [Yoshioka 1980b]; solid state fermentation [Meleiro 2014]
Post-translational modification in Humicola insolens: glycoprotein (1.7%, w/w, mannose, 0.8%, w/w, glucose residues) [Hayashida 1988, Yoshioka 1980b]; glycoprotein (10% carbohydrate) [Maheshwari 2000]; glycoprotein (12 putative N-glycosylation sites) [Xia 2016]; glycoprotein (2 putative N-glycosylation sites) [Xia 2016]; glycoprotein (7 putative N-glycosylation sites) [Xia 2016]
Variants in Humicola insolens: F304I (mutant enzyme shows no activity with 4-nitrophenyl beta-D-glucopyranoside) [Xia 2016]; I278F (decreased activities towards 4-nitrophenyl beta-D-glucopyranoside, hydrolysis activity on sophorose, which is much higher than the activity on 4-nitrophenyl beta-D-glucopyranoside) [Xia 2016]; I48W (decreased activities towards 4-nitrophenyl beta-D-glucopyranoside, hydrolysis activity on sophorose, which is much higher than the activity on 4-nitrophenyl beta-D-glucopyranoside) [Xia 2016]; I48W/I278F/T484Y (decreased activities towards 4-nitrophenyl beta-D-glucopyranoside, hydrolysis activity on sophorose, which is much higher than the activity on 4-nitrophenyl beta-D-glucopyranoside) [Xia 2016]; T484Y (decreased activities towards 4-nitrophenyl beta-D-glucopyranoside, hydrolysis activity on sophorose, which is much higher than the activity on 4-nitrophenyl beta-D-glucopyranoside) [Xia 2016]; W69I (mutant enzyme shows no activity with 4-nitrophenyl beta-D-glucopyranoside) [Xia 2016]; Y509T (introduction of mutation Y509T causes the increase of the Km value, but does not affect the kcat value) [Xia 2016]
Subunits in Humicola insolens: homotetramer (4 * 116000, SDS-PAGE) [Meleiro 2014]; monomer (1 * 120000, SDS-PAGE) [Xia 2016]; monomer (1 * 127000, calculated from sequence) [Xia 2016]; monomer (1 * 78276, calculated from sequence) [Xia 2016]; monomer (1 * 80000, calculated from sequence) [Xia 2016]; monomer (1 * 96873, calculated from sequence) [Xia 2016]; monomer (1 * 97117, calculated from sequence) [Xia 2016]; monomer (1 * 54100, calulated, 1 * 59000, SDS-PAGE of recombinant His-tagged protein) [Souza 2014]
Molecular weight in Humicola insolens: 250000 Da (SDS-PAGE) [Hayashida 1988, Yoshioka 1980b]; 116000 Da (4 * 116000, SDS-PAGE) [Meleiro 2014]; 404000 Da (gel filtration) [Meleiro 2014]; 45000 Da [Maheshwari 2000]; 78280 Da (calculated from sequence) [Xia 2016]; 80000 Da [Xia 2016]; 96870 Da (calculated from sequence) [Xia 2016]; 97120 Da (calculated from sequence) [Xia 2016]; 120000 Da (1 * 120000, SDS-PAGE) [Xia 2016]; 127000 Da [Xia 2016]; 56100 Da (dynamic light scattering) [Souza 2014]
pH optimum in Humicola insolens: 5 [Hayashida 1988, Yoshioka 1980b, Meleiro 2014]; 6.2 [Sorensen 2013]; 6 [Singhania 2013]; 5.6 [Maheshwari 2000]; 5-5.5 (with 4-nitrophenyl beta-D-glucopyranoside as substrate) [Xia 2016]; 5.5 (with 4-nitrophenyl beta-D-glucopyranoside as substrate) [Xia 2016]; 6 (with 4-nitrophenyl beta-D-glucopyranoside as substrate) [Xia 2016]; 5-7 [Souza 2014]
pH range in Humicola insolens: 3.5-8 (activity range, 75% of maximal activity at pH 4.5 and pH 7.5, profile overview) [Meleiro 2014]; 4-8 (pH 4.0: about 30% of maximal activity, pH 8.0: about 30% of maximal activity, substrate: 4-nitrophenyl beta-D-glucopyranoside) [Xia 2016]; 5-6.5 (pH 5.0: about 30% of maximal activity, pH 6.5: about 60% of maximal activity, substrate: 4-nitrophenyl beta-D-glucopyranoside) [Xia 2016]; 5-6.5 (pH 5.0: about 90% of maximal activity, pH 6.5: about 70% of maximal activity, substrate: 4-nitrophenyl beta-D-glucopyranoside) [Xia 2016]; 3 (70% residual activity) [Souza 2014]
Temperature optimum in Humicola insolens: 50 °C [Hayashida 1988, Yoshioka 1980b, Singhania 2013, Maheshwari 2000]; 65 °C [Meleiro 2014]; 50-55 °C (with 4-nitrophenyl beta-D-glucopyranoside as substrate) [Xia 2016]; 55 °C (with 4-nitrophenyl beta-D-glucopyranoside as substrate) [Xia 2016]; 60 °C (with 4-nitrophenyl beta-D-glucopyranoside as substrate) [Xia 2016]; 60 °C [Souza 2014]
Temperature range in Humicola insolens: 40-75 °C (activity range, profile overview) [Meleiro 2014]; 40-60 °C (40°C: about 50% of maximal activity, 60°C: about 85% of maximal activity, substrate: 4-nitrophenyl beta-D-glucopyranoside) [Xia 2016]; 40-60 °C (40°C: about 65% of maximal activity, 60°C: about 70% of maximal activity, substrate: 4-nitrophenyl beta-D-glucopyranoside) [Xia 2016]; 50-65 °C (50°C: about 45% of maximal activity, 65°C: about 50% of maximal activity, substrate: 4-nitrophenyl beta-D-glucopyranoside) [Xia 2016]
pI in Humicola insolens: 5.6 (isoelectric focusing) [Meleiro 2014]; 8.1 [Maheshwari 2000]; 5.93 (calculated) [Xia 2016]; 6.03 (calculated) [Xia 2016]; 6.26 (calculated) [Xia 2016]
pH stability in Humicola insolens: 4-8 (stable within) [Hayashida 1988]; 5-9 (37°C, 1 h, enzyme retains more than 80% activity) [Xia 2016]; 5-10 (37°C, 1 h, enzyme retains more than 80% activity) [Xia 2016]; 4.5-8 [Souza 2014]
Thermal stability in Humicola insolens: 60 °C (stable for 5 min) [Hayashida 1988, Yoshioka 1980b]; 50 °C (purified enzyme, pH 5.0, 60 min, stable at) [Meleiro 2014]; 55 °C (purified enzyme, pH 5.0, 60 min, 71% activity remaining) [Meleiro 2014]; 60 °C (purified enzyme, pH 5.0, half-life is 47.3 min) [Meleiro 2014]; 50 °C (1 h, no loss of activity) [Xia 2016]; 50 °C (1 h, about 10% loss of activity) [Xia 2016]; 60 °C (1 h, about 55% loss of activity) [Xia 2016]; 60 °C (30 min, about 90% loss of activity) [Xia 2016]; 70 °C (1 h, 10 min, 95% loss of activity) [Xia 2016]; 50 °C (stable for 1 h) [Souza 2014]; 55 °C (half-life 50 min) [Souza 2014]
Stability in Humicola insolens: stable in the presence of urea [Hayashida 1988, Yoshioka 1980b]; stable in the presence of dimethyl sulfoxide or ethyl alcohol [Yoshioka 1980b]
Storage in Humicola insolens: 0-4°C, 0.05 M acetate buffer, pH 5.0, 2 weeks [Hayashida 1988]
Organic solvents in Humicola insolens: dimethyl sulfoxide (significantly resistant even at high concentrations) [Hayashida 1988]; Ethanol (significantly resistant even at high concentrations) [Hayashida 1988]
Cloning in Humicola insolens: heterogeneous expression in Pichia pastoris strain GS115 [Xia 2016]; expression in Escherichia coli [Souza 2014]
Purification in Humicola insolens: to homogeneity, 3step chromatography [Hayashida 1988]; to homogeneity, chromatography techniques [Yoshioka 1980b]; native enzyme 23.6fold from crude culture extract by ammonium sulfate fractionation, gel filtration, anion exchange chromatography, ultrafiltration, again gel filtration, followed by hyrophobic interaction chromatography and ultrafiltration [Meleiro 2014]
Application in Humicola insolens: industry (beta-glucosidase is a key enzyme involved in sugar-enzyme platform for fuel ethanol production from lignocellulosic biomass) [Singhania 2013]
Names used in Humicola insolens: beta-D-glucoside glucohydrolase [Singhania 2013]; Bgl [Singhania 2013]; BglHi2 [Meleiro 2014]; HiBgl3A [Xia 2016]; HiBgl3B [Xia 2016]; HiBgl3C [Xia 2016]; Bglhi [Souza 2014]

References:
[Shepherd 1988] Shepherd, M.G.; Cole, A.L.; Tong, C.C. Cellulases from Thermoascus aurantiacus (1988), Methods Enzymol., 160, 300-307.
[Hayashida 1988] Hayashida, S.; Ohta, K.; Mo, K. Cellulases of Humicola insolens and Humicola grisea (1988), Methods Enzymol., 160, 323-332.
[Yoshioka 1980b] Yoshioka, H.; Hayashida, S. Purification and properties of beta-glucosidase from Humicola insolvens YH-8 (1980), Agric. Biol. Chem., 44, 1729-1735.
[Parry 2001] Parry, N.J.; Beever, D.E.; Owen, E.; Vandenberghe, I.; Van Beeumen, J.; Bhat, M.K. Biochemical characterization and mechanism of action of a thermostable beta-glucosidase purified from Thermoascus aurantiacus (2001), Biochem. J., 353, 117-127.
[De Palma-Fernandez 2002] De Palma-Fernandez, E.R.; Gomes, E.; Da Silva, R. Purification and characterization of two beta-glucosidases from the thermophilic fungus Thermoascus aurantiacus (2002), Folia Microbiol. (Praha), 47, 685-690.
[Hong 2006] Hong, J.; Tamaki, H.; Kumagai, H. Unusual hydrophobic linker region of beta-glucosidase (BGLII) from Thermoascus aurantiacus is required for hyper-activation by organic solvents (2006), Appl. Microbiol. Biotechnol., 73, 80-88.
[Leite 2007] Leite, R.S.; Gomes, E.; da Silva, R. Characterization and comparison of thermostability of purified beta-glucosidases from a mesophilic Aureobasidium pullulans and a thermophilic Thermoascus aurantiacus (2007), Process Biochem., 42, 1101-1106.
[Sorensen 2013] Sorensen, A.; Luebeck, M.; Luebeck, P.S.; Ahring, B.K. Fungal beta-glucosidases: a bottleneck in industrial use of lignocellulosic materials (2013), Biomolecules, 3, 612-631.
[Singhania 2013] Singhania, R.R.; Patel, A.K.; Sukumaran, R.K.; Larroche, C.; Pandey, A. Role and significance of beta-glucosidases in the hydrolysis of cellulose for bioethanol production (2013), Biores. Technol., 127, 500-507.
[Meleiro 2014] Meleiro, L.; Zimbardi, A.; Souza, F.; Masui, D.; Silva, T.; Jorge, J.; Furriel, R. A novel beta-glucosidase from Humicola insolens with high potential for untreated waste paper conversion to sugars (2014), Appl. Biochem. Biotechnol., 173, 391-408.
[Tong 1980] Tong, C.C.; Cole, A.L.; Shepherd, M.G. Purification and properties of the cellulases from the thermophilic fungus Thermoascus aurantiacus (1980), Biochem. J., 191, 83-94.
[Maheshwari 2000] Maheshwari, R.; Bharadwaj, G.; Bhat, M.K. Thermophilic fungi: their physiology and enzymes (2000), Microbiol. Mol. Biol. Rev., 64, 461-488.
[Xia 2016] Xia, W.; Bai, Y.; Cui, Y.; Xu, X.; Qian, L.; Shi, P.; Zhang, W.; Luo, H.; Zhan, X.; Yao, B. Functional diversity of family 3 beta-glucosidases from thermophilic cellulolytic fungus Humicola insolens Y1 (2016), Sci. Rep., 6, 27062.
[Hong 2007b] Hong, J.; Tamaki, H.; Kumagai, H. Cloning and functional expression of thermostable beta-glucosidase gene from Thermoascus aurantiacus (2007), Appl. Microbiol. Biotechnol., 73, 1331-1339 .
[Beeumen 2001] Beeumen, J.; Bhat, M.K. Biochemical characterization and mechanism of action of a thermostable beta-glucosidase purified from Thermoascus aurantiacus (2001), Biochem. J., 353, 117-127 .
[Souza 2014] Souza, F.; Meleiro, L.; Machado, C.; Zimbardi, A.; Maldonado, R.; Souza, T.; Masui, D.; Murakami, M.; Jorge, J.; Ward, R.; Furriel, R. Gene cloning, expression and biochemical characterization of a glucose- and xylose-stimulated beta-glucosidase from Humicola insolens RP86 (2014), J. Mol. Catal. B, 106, 1-10 .
[Hu 2018] Hu, S.; Wang, D.; Hong, J. A simple method for beta-glucosidase immobilization and its application in soybean isoflavone glycosides hydrolysis (2018), Biotechnol. Bioprocess Eng., 23, 39-48 .